# Copine-7 (gene CPNE7, UniProt Q9UBL6, HMDBP07625, locus 16q24.3); also called Copine VII

Organism: Homo sapiens
General function: Involved in transporter activity
Specific function: May function in membrane trafficking. Exhibits calcium- dependent phospholipid binding properties
Domains: C2 (PF00168), Copine (PF07002)

## Associated metabolites
Calcium

## References
PMID 15489334, PMID 10534407